propargyl ether
Homo sapiens, Comparative Toxicogenomics Database, MeSH C531209

Propargyl ether analog binds to protein:
- CYP2A13, CYP2A6 (PMID 27137136)

Interactions in context:
- [NADP co-treated with CYP2A13 protein] results in increased oxidation of propargyl ether analog (PMID 27137136)
